Equation: a 1,2-diacyl-sn-glycero-3-phospho-(1D-myo-inositol) = 1D-myo-inositol 1,2-cyclic phosphate + a 1,2-diacyl-sn-glycerol
Left side:
- a 1,2-diacyl-sn-glycero-3-phospho-(1D-myo-inositol) [1-phosphatidyl-1D-myo-inositol(1−)]: CHEBI:57880; formula C11H16O13PR2, charge -1; SMILES *C(=O)OC[C@H](COP(=O)([O-])O[C@@H]1[C@H](O)[C@H](O)[C@@H](O)[C@H](O)[C@H]1O)OC(*)=O
Right side:
- 1D-myo-inositol 1,2-cyclic phosphate [1D-myo-inositol 1,2-cyclic phosphate(1−)]: CHEBI:58484; formula C6H10O8P, charge -1; SMILES O=P1([O-])O[C@@H]2[C@H](O)[C@@H](O)[C@H](O)[C@@H](O)[C@@H]2O1
- a 1,2-diacyl-sn-glycerol [1,2-diacyl-sn-glycerol]: CHEBI:17815; formula C5H6O5R2, charge 0; SMILES [1*]C(=O)OC[C@H](CO)OC([2*])=O
Reaction SMILES (left to right): *C(=O)OC[C@H](COP(=O)([O-])O[C@@H]1[C@H](O)[C@H](O)[C@@H](O)[C@H](O)[C@H]1O)OC(*)=O>>O=P1([O-])O[C@@H]2[C@H](O)[C@@H](O)[C@H](O)[C@@H](O)[C@@H]2O1.[1*]C(=O)OC[C@H](CO)OC([2*])=O
Status: approved, chemically balanced.

Enzymes curated in Swiss-Prot (5 proteins, 5 organisms):
- Bacillus cereus: (P14262)
- Bacillus thuringiensis: (P08954)
- Listeria monocytogenes serovar 1/2a (strain ATCC BAA-679 / EGD-e): plcA (P34024)
- Staphylococcus aureus (strain NCTC 8325 / PS 47): plc (Q2G1Q2)
- Staphylococcus aureus (strain Newman): plc (P45723)

Literature: PMID:11331007, PMID:11583175, PMID:12600209, PMID:15155721, PMID:12719256, PMID:12899624

Enzyme classification: EC 4.6.1.13, phosphatidylinositol diacylglycerol-lyase
Gene Ontology function: GO:0004436 phosphatidylinositol diacylglycerol-lyase activity
Cross-references: MetaCyc 3.1.4.10-RXN; KEGG R03364
Rhea entry RHEA:17093.
